Reaction catalysed:
- [DsrC protein]-trisulfide + NAD(+) + 3 H2O = [DsrC protein]-dithiol + sulfite + NADH + 3 H(+)
Rhea reactions: [DsrC protein]-trisulfide + NAD(+) + 3 H2O = [DsrC protein]-dithiol + sulfite + NADH + 3 H(+) (RHEA:78943)
Cofactors recorded on its proteins: [4Fe-4S] cluster (5), siroheme (5)

Swiss-Prot proteins (6 in 4 organisms):
- Allochromatium vinosum (strain ATCC 17899 / DSM 180 / NBRC 103801 / NCIMB 10441 / D) (Chromatium vinosum): dsrA (O33998)
- Archaeoglobus fulgidus (strain ATCC 49558 / DSM 4304 / JCM 9628 / NBRC 100126 / VC-16): dsrA (Q59109), dsrB (Q59110)
- Megalodesulfovibrio gigas (strain ATCC 19364 / DSM 1382 / NCIMB 9332 / VKM B-1759) (Desulfovibrio gigas): dsrB (P94694)
- Nitratidesulfovibrio vulgaris (strain ATCC 29579 / DSM 644 / CCUG 34227 / NCIMB 8303 / VKM B-1760 / Hildenborough) (Desulfovibrio vulgaris): dsvB (P45575), dsvC (P45573)

This is EC 1.8.1.22, dissimilatory sulfite reductase.
Other names: siroheme sulfite reductase
Class: Oxidoreductases (EC 1.-.-.-) > Acting on a sulfur group of donors (EC 1.8.-.-) > With NAD(+) or NADP(+) as acceptor (EC 1.8.1.-)
Comments:
- Contains siroheme.
- The enzyme is essential in prokaryotic sulfur-based energy metabolism, including sulfate/sulfite reducing organisms, sulfur-oxidizing bacteria, and organosulfonate reducers.
- The system comprises the DsrAB reductase and the DsrL protein, which form a tight complex.
- The reaction involves the small protein DsrC, which is present in all the organisms that contain dissimilatory sulfite reductase.
- In sulfite reducers the DsrL component transfers two electrons from NADH to the DsrAB component, which then reduces the sulfur in sulfite to an S(II) intermediate that forms (together with two cysteine residues of DsrC) a trisulfide.
- In sulfur oxidizers the enzyme catalyzes the opposite reaction.
- Formerly EC 1.8.99.5.
